Organism: Mus musculus
Assembly: Heterooctamer

Components:
1. double-stranded DNA (CHEBI:4705), 1 copy
2. H2az1 (Histone H2A.Z, UniProt P0C0S6), 2 copies
3. H2bc7 (Histone H2B type 1-F/J/L, UniProt P10853), 2 copies
4. H4c1 (Histone H4, UniProt P62806), 2 copies
5. H3c1 (Histone H3.1, UniProt P68433), 2 copies

Evidence: biological system reconstruction evidence based on orthology evidence used in manual assertion (ECO:0005544)
References: PMID 24311584

Complex: Nucleosome, variant H3.1-H2A.Z-H2B.1
Complex Portal accession: CPX-5715

Nucleosomes wrap and compact DNA into chromatin, limiting DNA accessibility to the cellular machineries which require DNA as a template. Histones thereby play a central role in transcription regulation, DNA repair, DNA replication and chromosomal stability.

Properties: 1.65 tight superhelical turns of 147 base pairs of DNA are wrapped around a histone octamer to form the nucleosome core. The H3-H4 heterodimers pair to form a tetramer through interactions of a four-helix bundle (alpha2 and alpha3 of H3 from each dimer). The association of this (H3-H4)2 tetramer with DNA is the first step in nucleosome assembly. Each H2A-H2B heterodimer binds to the (H3-H4)2 tetramer via another, homologous, four-helix bundle (alpha2 and alpha3 from both H2B and H4), joining the H2B and H4 histone folds

Gene Ontology: chromatin organization (GO:0006325); nucleosome (GO:0000786)